# The Proton-translocating Cytochrome Oxidase (COX) Superfamily (TC 3.D.4) (part 1 of 2)

Transporter Classification Database family. Class 3: Primary Active Transporters; subclass 3.D: Oxidoreduction-driven transporters. 29 transport systems.

3.D.4.1.1  Quinol oxidase, SoxABC (Lubben et al., 1992)Archaea SoxABC of Sulfolobus acidocaldarius SoxA (168 aas; P39479) SoxB (517 aas; P98004) SoxC (563 aas; P39480)
  Substrates: hydron
  Proteins: soxA (P39479) - Quinol oxidase subunit 2 - Sulfolobus acidocaldarius (strain ATCC 33909 / DSM 639 / JCM 8929 / NBRC 15157 / NCIMB 11770) - 1 TMS - Cell membrane / Multi-pass membrane protein; soxC (P39480) - Cytochrome b - Sulfolobus acidocaldarius (strain ATCC 33909 / DSM 639 / JCM 8929 / NBRC 15157 / NCIMB 11770) - 14 TMS - Cell membrane / Multi-pass membrane protein; soxB (P98004) - Quinol oxidase subunit 1 - Sulfolobus acidocaldarius (strain ATCC 33909 / DSM 639 / JCM 8929 / NBRC 15157 / NCIMB 11770) - 12 TMS - Cell membrane / Multi-pass membrane protein
  PMIDs: 1372250, 15995215
  Pfam: PF00115, PF00116

3.D.4.1.2  The cytochrome ba complex consisting of the Sox/CbsA/cytb protein of 553 aas and 12 TMSs, and the CbsB or cytochrome b573 protein of 311 aas and 9 TMSs (Bandeiras et al. 2009). May function with SoxL (Q3LCJ1; 329 aas and 2 TMSs) and CbsB (Q3LCJ3; 311 aas and 2 TMSs).
  Example: Cytba of Acidianus ambivalens (Desulfurolobus ambivalens)
  Substrates: hydron
  Proteins: Q3LCJ0 - Cytochrome b - Acidianus ambivalens - 12 TMS; Q3LCJ2 - Cytochrome b573 - Acidianus ambivalens - 9 TMS

3.D.4.2.1  Cytochrome ba3 oxidase, CbaABC or CcO. The 3-d structure is known (PDB# 1EHK) (Lee et al., 2012). Proton transfer has been reviewed (von Ballmoos et al., 2012). A mutation in subunit A, D372I, a probable pump H+ binding site, uncouples H+ transport from electron flow (von Ballmoos et al. 2015). In this cytochrome ba3, O2 molecules that arrive at the reduction site diffuse through the X-ray-observed tunnel, supporting its role as the main O2 delivery pathway in this cytochrome ba3 as well as the cytokchrome aa3 of Rhodobacter spheroides (Mahinthichaichan et al. 2018). The proton loading site cluster in the ba3 cytochrome c oxidase that loads and traps protons has been identified (Cai et al. 2020).
  Example: CbaABC of Thermus thermophilus CbaA (Q56408) CbaB (P98052) CbaC (P82543) [Thermus/Deinococcus]
  Substrates: hydron, dioxygen
  Proteins: cbaA (Q5SJ79) - Cytochrome c oxidase subunit 1 - Thermus thermophilus (strain ATCC 27634 / DSM 579 / HB8) - 13 TMS - Cell membrane / Multi-pass membrane protein; cbaB (Q5SJ80) - Cytochrome c oxidase subunit 2 - Thermus thermophilus (strain ATCC 27634 / DSM 579 / HB8) - 1 TMS - Cell membrane / Single-pass membrane protein; cbaD (P82543) - Cytochrome c oxidase polypeptide 2A - Thermus thermophilus (strain ATCC 27634 / DSM 579 / HB8) - 1 TMS - Cell membrane / Single-pass membrane protein
  Structures: 1EHK, 2QPD, 2QPE, 3BVD, 3EH3, 3EH4, 3EH5, 1XME, 3QJQ, 3QJR, 3QJS, 3QJT, 3QJU, 3QJV, 3S33, 3S38, 3S39, 3S3A, 3S3B, 3S3C, 3S3D, 3S8F, 3S8G, 4FA7, 4FAA, 4G70, 4G71, 4G72, 4G7Q, 4G7R, 4G7S, 4GP4, 4GP5, 4GP8, 4N4Y, 5NDC, 5U7N, 6PTT, 6PTY
  PMIDs: 7657607, 10338009, 10775261, 11152118
  Pfam: PF00115, PF00116, PF09125, PF08113

3.D.4.2.2  Nitrous oxide reductase, NosZ, of 652 aas with one N-terminal TMS. The NosZ enzyme is the terminal reductase of anaerobic N2O respiration. Electrons derived from a donor substrate are transferred to NosZ by means of an electron transport chain (ETC) that conserves energy through proton motive force generation (Hein and Simon 2019). In both clade I and clade II NosZs, proton motive quinol oxidation by N2O is thought to be catalyzed by the Q cycle mechanism of a membrane-bound Rieske/cytochrome bc complex (Hein and Simon 2019). Nitrous-oxide reductase is part of a bacterial respiratory system which is activated under anaerobic conditions in the presence of nitrate or nitrous oxide. NosZ is similar in sequence to cytochrome c oxidase component 2 only in the C-terminal 100 aa residues of both proteins which contains a pair of cysteyl residues.
  Example: NosZ of Paracoccus denitrificans
  Substrates: hydron, dinitrogen oxide
  Protein: nosZ (Q51705) - Nitrous-oxide reductase - Paracoccus denitrificans - 1 TMS - Periplasm

3.D.4.3.1  Cytochrome oxidase Archaea Coxl,2 of Halobacterium halobium Cox1 (P33518) Cox2 (AAC82824)
  Substrates: hydron
  Proteins: O54596 - Cox2 aka CydB aka VNG5057G - Halobacterium salinarium - 9 TMS - Cell membrane / Single-pass membrane protein; coxA2 (P33518) - Cytochrome c oxidase polypeptide 1 - Halobacterium salinarum (strain ATCC 700922 / JCM 11081 / NRC-1) (Halobacterium halobium) - 13 TMS - Cell membrane / Multi-pass membrane protein
  PMIDs: 1659810, 11016950, 9847077
  Pfam: PF00115, PF02322

3.D.4.3.2  Cytochrome bd quinol oxidoreductase, CydA/CydB. Borisov et al. (2011) have presented evidence concerning a proton channel connecting the site of oxygen reduction to the bacteria cytoplasm and the molecular mechanism by which a membrane potential is generated. The CydX protein of 37 aas and 1 TMS, is encoded in the cydAB operon and functions as a subunit of the Cytochrome bd oxidase complex, activating its activity (VanOrsdel et al. 2013). The AppX protein of 30 aas and 1 TMS, is a paralogue of CydX and can substitute for it in activating the Cytochrome bd oxidase complex (VanOrsdel et al. 2013). Cytochrome bd-type quinol oxidases are structurally unrelated to mitochondrial cytochrome c oxidases. Safarian et al. 2019 determined the structure of the E. coli cytochrome bd-I oxidase by single-particle cryo-electron microscopy to a resolution of 2.7 angstroms. The structure contains a previously unknown accessory subunit CydH, the L-subfamily-specific Q-loop domain, a structural ubiquinone-8 cofactor, an active-site density interpreted as dioxygen, distinct water-filled proton channels, and an oxygen-conducting pathway. Comparison with another cytochrome bd oxidase revealed structural divergence in the family, including rearrangement of high-spin hemes and conformational adaption of a transmembrane helix to generate a distinct oxygen-binding site (Safarian et al. 2019). Subunit I of the cytochrome bd quinol oxidase from E. coli has nine transmembrane helices with the O2 reactive site near the periplasmic surface (Zhang et al. 2004). Two small proteins, YtkA (CtaK; 145 aas; P40768) and YczB (CtaM; 70 aas; O31467; TatAd) facilitate the biogenesis of cytochrome c oxidase in Bacillus subtilis (von Wachenfeldt et al. 2021). The latter protein may also function as a constituent of the Tat system (TC# 2.A.64.3.1).
  Example: CydA/CydB/CydX/AppX of E. coli CydA (P0ABJ9) CydB (P0ABK2) CydX (P56100) AppX (P24244) CydH (YnhF) (A5A618) [Bacteria]
  Proteins: cydA (P0ABJ9) - Cytochrome bd-I ubiquinol oxidase subunit 1 - Escherichia coli (strain K12) - 9 TMS - Cell inner membrane / Multi-pass membrane protein; cydB (P0ABK2) - Cytochrome bd-I ubiquinol oxidase subunit 2 - Escherichia coli (strain K12) - 9 TMS - Cell inner membrane / Multi-pass membrane protein; cydX (P56100) - Cytochrome bd-I ubiquinol oxidase subunit X - Escherichia coli (strain K12) - 1 TMS; appX (P24244) - Putative cytochrome bd-II ubiquinol oxidase subunit AppX - Escherichia coli (strain K12) - 1 TMS; ynhF (A5A618) - Uncharacterized protein YnhF - Escherichia coli (strain K12) - 1 TMS
  Structures: 6RKO, 6RX4
  PMIDs: 2843510, 8905232, 9278503, 16738553, 3138232, 1724280, 1689724, 16079137, 15919996
  Pfam: PF01654, PF02322

3.D.4.3.3  Cbb3 cytochrome c oxidase (COX; Cbb3; CcoNOP). The 3-d structure is known to 3.2 Å resolution (PDB# 3MK7; 5DJQ) (Buschmann et al. 2010Lee et al., 2012). The structure explains a proton-pumping mechanism and the high activity of family-C heme-copper oxidases compared to that of families A and B (Buschmann et al., 2010Lee et al., 2012). A small subunit of 36 aas and 1 TMS, CcoM, was identified in the structure and plays a role in assembly and stability (Kohlstaedt et al. 2016; Carvalheda and Pisliakov 2017). CcoQ, another small protein of 62 aas (acc # F8H837) is an assembly factor for Cbb3-1 and Cbb3-2 (Kohlstaedt et al. 2017). The A-, B- and C-type oxygen reductases each have an active-site tyrosine that forms a unique cross-linked histidine-tyrosine cofactor. In the C-type oxygen reductases (also called cbb3 oxidases), this post-translationally generated co-factor occurs in a different TMS than for the A- and B-type reductases (Hemp et al. 2006).
  Example: CcoNOP of Pseudomonas stutzeri CcoN (Chain A) (H7F0T0) CcoO (Chain B) (F8H841) CcoP (Chain C) (D9IA45) CcoM (Chain D) (H7ESS5) CcoQ (assembly factor) (Q8KS20) [Bacteria]
  Substrates: hydron, proton
  Proteins: H7F0T0 - Cbb3-type cytochrome c oxidase subunit I - Pseudomonas stutzeri ATCC 14405 = CCUG 16156 - 12 TMS; F8H841 - Cbb3-type cytochrome c oxidase subunit II - Pseudomonas stutzeri (strain ATCC 17588 / DSM 5190 / CCUG 11256 / JCM 5965 / LMG 11199 / NCIMB 11358 / Stanier 221) - 1 TMS; ccoP1 (D9IA45) - Cbb3-type cytochrome c oxidase subunit CcoP1 - Stutzerimonas stutzeri (Pseudomonas stutzeri) - 2 TMS - Cell inner membrane / Multi-pass membrane protein; H7ESS5 - Putative uncharacterized protein - Pseudomonas stutzeri ATCC 14405 = CCUG 16156 - 1 TMS; Q8KS20 - Cbb3-type cytochrome c oxidase CcoQ subunit - Pseudomonas stutzeri - 1 TMS
  Structures: 3MK7, 5DJQ
  PMIDs: 22328767, 20576851
  Pfam: PF02433

3.D.4.3.4  Cytochrome oxidase subunit I (CydA) of 481 aas and 9 or 10 TMSs, and subunit II (CydB) of 337 aas and 9 TMSs (Soo et al. 2017).
  Example: CydAB of Thermosynechococcus elongatus
  Substrates: hydron
  Proteins: Q8DII4 - Cytochrome oxidase d subunit I - Thermosynechococcus elongatus (strain BP-1) - 9 TMS; Q8DII5 - Cytochrome oxidase d subunit II - Thermosynechococcus elongatus (strain BP-1) - 9 TMS

3.D.4.3.5  Cytochrome bd, AppB (CbdB, CyxB) of 378 aas and 9 TMSs. It is a terminal oxidase that catalyzes quinol-dependent, Na+-independent oxygen uptake. It prefers menadiol over other quinols although ubiquinol was not tested (Sturr et al. 1996). It generates a proton motive force using protons and electrons from opposite sides of the membrane to generate H2O, transferring 1 proton/electron. The mechanism of generation of a transmembrane electric potential difference (Deltapsi) during the catalytic cycle of a bd-type triheme terminal quinol oxidase has been reviewed (Borisov 2023).
  Example: Cyt bd of E. coli
  Substrates: hydron, electron
  Protein: appB (P26458) - Cytochrome bd-II ubiquinol oxidase subunit 2 - Escherichia coli (strain K12) - 9 TMS - Cell inner membrane / Multi-pass membrane protein

3.D.4.4.1  Cytochrome oxidase including heme A synthase (HAS) and 4 subunits of the cytochrome oxidase. The 3-d structure of heme A synthase (of 306 aas and 8 TMSs) at 2.2 Å resolution has been solved revealing that the N- and C-terminal halves of HAS consist of four-helix bundles and they align in a pseudo twofold symmetry manner. Each bundle contains a pair of histidine residues and forms a heme-binding domain. The C-half domain binds a cofactor-heme molecule, while the N-half domain is vacant (Niwa et al. 2018). The Sco1 protein, YpmQ, is an accessory protein involved in the assembly of cytochrome c oxidase (Andrews et al. 2004).
  Example: CtaACDEF of Bacillus subtilis [Bacteria]
  Substrates: hydron
  Proteins: ctaA (P12946) - Heme A synthase - Bacillus subtilis (strain 168) - 8 TMS - Cell membrane / Multi-pass membrane protein; ctaC (P24011) - Cytochrome c oxidase subunit 2 - Bacillus subtilis (strain 168) - 3 TMS - Cell membrane / Multi-pass membrane protein; ctaD (P24010) - Cytochrome c oxidase subunit 1 - Bacillus subtilis (strain 168) - 14 TMS - Cell membrane / Multi-pass membrane protein; ctaE (P24012) - Cytochrome c oxidase subunit 3 - Bacillus subtilis (strain 168) - 5 TMS - Cell membrane / Multi-pass membrane protein; ctaF (P24013) - Cytochrome c oxidase subunit 4B - Bacillus subtilis (strain 168) - 3 TMS - Cell membrane / Multi-pass membrane protein
  Structures: 6A2J, 6IED
  PMIDs: 2549006, 9384377, 7961419, 12206660, 15491161, 16321940, 1847686, 19383706
  Pfam: PF02628, PF00116, PF02790, PF00034, PF00115, PF00510, PF03626

3.D.4.4.2  Cytochrome c oxidase (Cytaa3, subunits 1-4) (Niebisch and Bott, 2003)BacteriaCytaa3 of Corynebacterium glutamicum subunit I (584 aas) (Q79VD7) subunit II (359 aas) (Q8NNK2) subunit III (205 aas) (Q9AEL8) subunit IV (143 aas) (Q8NNK3)
  Substrates: hydron
  Proteins: ctaD (Q79VD7) - Cytochrome c oxidase subunit 1 - Corynebacterium glutamicum (strain ATCC 13032 / DSM 20300 / JCM 1318 / BCRC 11384 / CCUG 27702 / LMG 3730 / NBRC 12168 / NCIMB 10025 / NRRL B-2784 / 534) - 12 TMS - Cell membrane / Multi-pass membrane protein; ctaC (Q8NNK2) - Cytochrome c oxidase subunit 2 - Corynebacterium glutamicum (strain ATCC 13032 / DSM 20300 / JCM 1318 / BCRC 11384 / CCUG 27702 / LMG 3730 / NBRC 12168 / NCIMB 10025 / NRRL B-2784 / 534) - 3 TMS - Cell membrane / Multi-pass membrane protein; ctaF (Q8NNK3) - Cytochrome c oxidase polypeptide 4 - Corynebacterium glutamicum (strain ATCC 13032 / DSM 20300 / JCM 1318 / BCRC 11384 / CCUG 27702 / LMG 3730 / NBRC 12168 / NCIMB 10025 / NRRL B-2784 / 534) - 4 TMS - Cell membrane / Multi-pass membrane protein; ctaE (Q9AEL8) - Cytochrome c oxidase subunit 3 - Corynebacterium glutamicum (strain ATCC 13032 / DSM 20300 / JCM 1318 / BCRC 11384 / CCUG 27702 / LMG 3730 / NBRC 12168 / NCIMB 10025 / NRRL B-2784 / 534) - 5 TMS - Cell membrane / Multi-pass membrane protein
  PMIDs: 11577165, 12948626, 12446663, 11382224
  Pfam: PF00116, PF00510, PF12270, PF00115

3.D.4.4.3  The proton pumping Caa3-type cytochrome oxidase chains A-F. The crystal structure (PDB: 2YEV) is known (2.36Å resolution; Lyons et al., 2012). It has a covalently teathered cytochrome c domain. In the cytochrome aa3, O2 molecules that arrive at the reduction site diffuse through the X-ray-observed tunnel, supporting its role as the main O2 delivery pathway in this cytochrome ba3 as well as the cytochrome aa3 of Rhodobacter spheroides (Mahinthichaichan et al. 2018).
  Example: Caa(3)-type cytochrome oxidase of Thermus thermophilus Subunit I + III, Chain A 791aas; 19 TMSs. (P98005) Subunit II; Chain B 337aas; 2 TMSs. (Q5SLI2) Subunit IV; Chain C 66aas; 2 TMSs. (Q5SH67) [Bacteria]
  Substrates: hydron
  Proteins: caaA (P98005) - Cytochrome c oxidase polypeptide I+III - Thermus thermophilus (strain ATCC 27634 / DSM 579 / HB8) - 19 TMS - Cell membrane / Multi-pass membrane protein; coxB (Q5SLI2) - Cytochrome c oxidase subunit 2 - Thermus thermophilus (strain HB8 / ATCC 27634 / DSM 579) - 2 TMS - Membrane / Multi-pass membrane protein; TTH_RS09450 (Q5SH67) - Putative uncharacterized protein TTHA1863 - Thermus thermophilus (strain HB8 / ATCC 27634 / DSM 579) - 2 TMS
  Structures: 2YEV
  PMIDs: 8383670, 10338009
  Pfam: PF00115, PF00510, PF00116, PF02790

3.D.4.4.4  Cytochrome c oxidase, subunits CtaC (337 aas) CtaD (552 aas) and CtaE (201 aas) (also called CoxABC; Soo et al. 2017).
  Example: CtaCDE of Thermosynechococcus elongatus
  Substrates: hydron
  Proteins: Q8DHE8 - Cytochrome c oxidase subunit 2 - Thermosynechococcus elongatus (strain BP-1) - 3 TMS; Q8DHE9 - Cytochrome c oxidase subunit 1 - Thermosynechococcus elongatus (strain BP-1) - 12 TMS - Cell membrane / Multi-pass membrane protein; Q8DHF0 - Cytochrome c oxidase subunit III - Thermosynechococcus elongatus (strain BP-1) - 5 TMS

3.D.4.4.5  Cytochrome oxidase complex, CtaCDEF with CtaC being subunit 2 or Cox2 (319 aas and 3 TMSs), CtaD being subunit 1 or Cox1 (578 aas and 12 TMSs), CtaE being subunit 3 or Cox3 (206 aas and 5 TMSs), and CtaF being subunit 4 or Cox4 (132 aas with 4 TMSs in a 2 + 2 TMS arrangement). This complex forms a supercomplex with QcrABC (TC# 3.D.3.5.4) (Falke et al. 2018). The supercomplex is required for nitrate reductase 1 activity and is encoded within a single gene cluster (Falke et al. 2019).
  Example: CtaCDEF of Streptomyces coelicolor
  Substrates: hydron
  Proteins: ctaD1 (Q9X813) - Probable cytochrome c oxidase subunit 1-alpha - Streptomyces coelicolor (strain ATCC BAA-471 / A3(2) / M145) - 12 TMS; ctaC (Q9X814) - Probable cytochrome c oxidase subunit 2 - Streptomyces coelicolor (strain ATCC BAA-471 / A3(2) / M145) - 3 TMS - Cell membrane / Multi-pass membrane protein; ctaE (Q9X809) - Probable cytochrome c oxidase subunit 3 - Streptomyces coelicolor (strain ATCC BAA-471 / A3(2) / M145) - 5 TMS; ctaF (Q9X812) - Probable cytochrome c oxidase polypeptide 4 - Streptomyces coelicolor (strain ATCC BAA-471 / A3(2) / M145) - 4 TMS - Cell membrane / Multi-pass membrane protein

3.D.4.5.1  Quinol oxidase (CyoABCD). This cytochrome bo3 ubiquinol oxidase is a transmembrane protein of 663 aas and 14 or 15 TMSs, which oxidizes ubiquinone and reduces oxygen, while pumping protons (Marušič et al. 2020). The cytochrome bo3 complex is the component of the aerobic respiratory chain of E. coli that predominates when cells are grown under high aeration conditions. It has proton pumping activity, pumping 2 protons/electron. Protons are probably pumped via D- and K-channels found in the cyoB subunit (Abramson et al. 2000). Two independent structures of the proton-pumping, respiratory cytochrome bo 3 ubiquinol oxidase (cytbo3) have been determined by cryo-EM in styrene-maleic acid (SMA) copolymer nanodiscs and in membrane scaffold protein (MSP) nanodiscs to 2.55- and 2.19-Å resolution, respectively (Li et al. 2021). The structures include the metal redox centers (heme b, heme o3 , and CuB), the redox-active cross-linked histidine-tyrosine cofactor, and the internal water molecules in the proton-conducting D channel. Each structure also contains one equivalent of ubiquinone-8 (UQ8) in the substrate binding site as well as several phospholipid molecules. The isoprene side chain of UQ8 is clamped within a hydrophobic groove in subunit I by TMS0, which is only present in quinol oxidases and not in the closely related cytochrome c oxidases. Both structures show carbonyl O1 of the UQ8 headgroup hydrogen bonded to D75(I) and R71(I). In both structures, residue H98(I) occupies two conformations. In conformation 1, H98(I) forms a hydrogen bond with carbonyl O4 of the UQ8 headgroup, but in conformation 2, the imidazole side chain of H98(I) has flipped to form a hydrogen bond with E14(I) at the N-terminal end of TMS0. The authors proposed that H98(I) dynamics facilitate proton transfer from ubiquinol to the periplasmic aqueous phase during oxidation of the substrate. Computational studies show that TMS0 creates a channel, allowing access of water to the ubiquinol headgroup and to H98(I) (Li et al. 2021). Jose et al. 2021 investigated the key PM intermediate, which forms after O–O bond cleavage and precedes proton pumping, using magnetic circular dichroism spectroscopy. The authors observed features demonstrating that PM is a three-spin system, consistent with a consensus model including an iron(IV)-oxo species, a copper(II) ion, and a tyrosyl radical. These results provide validation of the O–O cleavage mechanism and open the door to understanding the proton pumping step (Jose et al. 2021).
  Example: CyoABCD of E. coli CyoA, 315 aas and 3 N-terminal TMSs CyoB, 663 aas and 14 TMSs CyoC, 204 aas and 5 TMSs CyoD, 109 aas and 3 TMSs [Bacteria]
  Substrates: hydron
  Proteins: cyoA (P0ABJ1) - Cytochrome bo(3) ubiquinol oxidase subunit 2 - Escherichia coli (strain K12) - 3 TMS - Cell inner membrane / Multi-pass membrane protein; cyoB (P0ABI8) - Cytochrome bo(3) ubiquinol oxidase subunit 1 - Escherichia coli (strain K12) - 14 TMS - Cell inner membrane / Multi-pass membrane protein; cyoC (P0ABJ3) - Cytochrome bo(3) ubiquinol oxidase subunit 3 - Escherichia coli (strain K12) - 5 TMS - Cell inner membrane / Multi-pass membrane protein; cyoD (P0ABJ6) - Cytochrome bo(3) ubiquinol oxidase subunit 4 - Escherichia coli (strain K12) - 3 TMS - Cell inner membrane / Multi-pass membrane protein
  Structures: 1CYW, 1CYX, 1FFT
  PMIDs: 2162835, 9278503, 16738553, 2162837, 8231804, 1322173, 2165491, 2168206, 16079137, 15919996, 8618822, 11017202, 9378723
  Pfam: PF00116, PF06481, PF00115, PF00510, PF03626

3.D.4.5.2  Cytochrome aa3 quinol oxidase subunits I- IV (E - H). The 3-D structure has been determined (PDB# 6KOE). The quinol oxidases have an additional transmembrane helix (TMS0) in subunit I that is not present in the related cytochrome c oxidases. Xu et al. 2020 reported the 3.6 Å-resolution X-ray structure of the cytochrome aa3-600 menaquinol oxidase from Bacillus subtilis containing 1 equivalent of menaquinone. The structure shows that TM0 forms part of a cleft to accommodate the menaquinol-7 substrate. Crystals which had been soaked with the quinol-analog inhibitor HQNO (N-oxo-2-heptyl-4-hydroxyquinoline) or 3-iodo-HQNO revealed a single binding site where the inhibitor forms hydrogen bonds to amino acid residues shown previously by spectroscopic methods to interact with the semiquinone state of menaquinone, a catalytic intermediate (Xu et al. 2020).
  Example: Cytochrome aa3 quinol oxidase subunits I- IV (E - H) of Bacillus subtilis Subunit I (1 or E) of 649 aas and 14 - 16 TMSs, WP_063334853.1 Subunit II (2 or F) of 296 aas and 3 TMSs, WP_003227405 Subunit III (3 or G) of 204 aas and 5 TMSs, WP_088327222 Subunit IV (4 or H) of 123 aas and 3 TMSs, WP_069837848.1
  Substrates: hydron
  Proteins: WP_063334853.1 - cytochrome aa3 quinol oxidase subunit I - Bacillus subtilis - 14 TMS; WP_003227405 - WP_003227405.1 cytochrome aa3 quinol oxidase subunit II - Bacillus subtilis - 3 TMS; WP_088327222 - WP_088327222.1 cytochrome aa3 quinol oxidase subunit III - Bacillus subtilis - 5 TMS; WP_069837848 - WP_069837848.1 cytochrome aa3 quinol oxidase subunit IV - Bacillus subtilis - 3 TMS

3.D.4.6.1  Cytochrome oxidase (CtaBD/CycA)Bacteria CtaBD/CycA of Paracoccus denitrificans CtaB (subunit 2) (P08306) CtaD (subunit 1) (P98002) CycA (P00096)
  Substrates: hydron
  Proteins: cycA (P00096) - Cytochrome c-550 - Paracoccus denitrificans - Cell membrane / Multi-pass membrane protein; ctaC (P08306) - Cytochrome c oxidase subunit 2 - Paracoccus denitrificans - 3 TMS - Cell inner membrane / Multi-pass membrane protein; ctaDII (P98002) - Cytochrome c oxidase subunit 1-beta - Paracoccus denitrificans - 12 TMS - Cell inner membrane / Multi-pass membrane protein
  Structures: 155C, 1COT, 1AR1, 1QLE, 1ZYY, 3EHB, 3HB3
  PMIDs: 2155830, 2153663, 2160949, 6270339, 180013, 8179333, 7651515, 9380672, 10338009, 8794157, 16453796, 2820725
  Pfam: PF00115, PF00116, PF02790